sulglicotide
Rattus norvegicus, Comparative Toxicogenomics Database, MeSH C009354

Interactions in context:
- sulglicotide inhibits the reaction [Indomethacin results in increased activity of CASP3 protein] (PMID 17657623)
- sulglicotide inhibits the reaction [Indomethacin results in increased expression of NOS2 protein] (PMID 17657623)
- sulglicotide inhibits the reaction [Indomethacin results in increased expression of TNF protein] (PMID 17657623)
